Target: CDC34
Organism: Homo sapiens
Identifier: P49427
Protein name: Ubiquitin-conjugating enzyme E2 R1

Regulation collected from pathway and interaction resources:
CSNK2B (Casein kinase II subunit beta) acts on CDC34 [HINT, HPRD, HPRD-phos, Lit-BM-17, PhosphoSite, SIGNOR, SPIKE, iPTMnet, phosphoELM; PMID 11546811, 12037680, 19549727, 16713569]
RNF7 (RING-box protein 2) inhibits CDC34 [BioGRID, HINT, SIGNOR; PMID 16874460, 20638939, 31253590, 10851089]
CSNK2A1 (Casein kinase II subunit alpha) inhibits CDC34 [HPRD, PhosphoNetworks, PhosphoPoint, PhosphoSite, SIGNOR, SPIKE, iPTMnet, phosphoELM; PMID 11546811, 12037680, 16123592]
CSNK2A2 (Casein kinase II subunit alpha') acts on CDC34 [HPRD, NetworKIN, PhosphoPoint, PhosphoSite, phosphoELM; PMID 11546811, 12037680, 17570479]
CDK9 (Cyclin-dependent kinase 9) acts on CDC34 [HPRD, PhosphoPoint; PMID 11689688]
CSNK2A1+CSNK2B complex acts on CDC34 [SPIKE; PMID 12396231]
ROCK1 (Rho-associated protein kinase 1) acts on CDC34 [HPRD, PhosphoPoint; PMID 16123592]
RPS6KA1 (Ribosomal protein S6 kinase alpha-1) inhibits CDC34 [PhosphoSite, REACH, RLIMS-P, SIGNOR, Sparser, iPTMnet; PMID 27786305]
HIF1A (Hypoxia-inducible factor 1-alpha) regulates transcription of CDC34 [HTRIdb; PMID 19828020]
MYC (Myc proto-oncogene protein) induces transcription of CDC34 [TRRUST, DoRothEA confidence D; PMID 21252116]
hsa-let-7b-5p targets the mRNA of CDC34 [miR2Disease, miRTarBase; PMID 19126550, 21252116]
hsa-let-7a targets the mRNA of CDC34 [miRTarBase; PMID 21252116]
Phosphorylation at Thr162 by RPS6KA1 [PhosphoSite, REACH, RLIMS-P, SIGNOR, Sparser; PMID 27786305]
Phosphorylation at Ser203 by CSNK2A2 [HPRD, KEA, PhosphoSite, phosphoELM; PMID 11546811, 17570479]; CSNK2A1 [HPRD, KEA, PhosphoNetworks, PhosphoSite, SIGNOR, phosphoELM; PMID 11546811]; CSNK2B [HPRD, KEA, PhosphoSite, SIGNOR, phosphoELM; PMID 11546811]
Phosphorylation at Ser222 by CSNK2A2 [HPRD, KEA, PhosphoSite, phosphoELM; PMID 11546811, 17570479]; CSNK2A1 [HPRD, KEA, PhosphoNetworks, PhosphoSite, SIGNOR, phosphoELM; PMID 11546811]; CSNK2B [HPRD, KEA, PhosphoSite, SIGNOR, phosphoELM; PMID 11546811]
Phosphorylation at Ser231 by CSNK2A2 [HPRD, KEA, PhosphoSite, phosphoELM; PMID 11546811, 12037680, 17570479]; CSNK2A1 [HPRD, KEA, PhosphoNetworks, PhosphoSite, SIGNOR, phosphoELM; PMID 11546811, 12037680]; CSNK2B [HPRD, KEA, PhosphoSite, SIGNOR, phosphoELM; PMID 11546811, 12037680]
Phosphorylation at Thr233 by CSNK2A2 [HPRD, KEA, PhosphoSite, phosphoELM; PMID 11546811, 17570479]; CSNK2A1 [HPRD, KEA, PhosphoSite, SIGNOR, phosphoELM; PMID 11546811]; CSNK2B [HPRD, KEA, PhosphoSite, SIGNOR, phosphoELM; PMID 11546811]
Phosphorylation at Ser236 by CSNK2B [HPRD, KEA, PhosphoSite, SIGNOR, phosphoELM; PMID 11546811, 12037680]; CSNK2A1 [HPRD, PhosphoSite, SIGNOR, phosphoELM; PMID 11546811]; CSNK2A2 [HPRD, PhosphoSite, phosphoELM]
Binding partners, no direction known: ATF5 [BioGRID, HPRD, Lit-BM-17; PMID 10373550, 18458088]; BTRC [BioGRID, HINT, HPRD, IntAct, SPIKE; PMID 20378537, 10531035, 12037680, 19615732, 23027877, 24912152, 33961781]; CDC34 [BioGRID, HINT, HPRD; PMID 16210246, 20061386, 21683433, 24316736, 30903204, 34705497, 8576261]; CDKN1B [BioGRID, HINT; PMID 19123975, 30113882]; CREM [HPRD, SPIKE; PMID 10373550, 16189514]; CUL1 [BioGRID, Cui2007, HINT, HPRD, Lit-BM-17, Wang; PMID 11032804, 12565873, 16123592, 18851830, 19945379, 25425648, 27001857]; MYBL2 [HPRD, SPIKE; PMID 10871850, 16189514]; NEDD8 [HINT, HPRD; PMID 11675391]; PPP1CB [Lit-BM-17, SPIKE; PMID 17274640, 17145710]; PPP1CC [Lit-BM-17, SPIKE; PMID 17274640, 17145710]; RAD21 [InnateDB, Lit-BM-17; PMID 22145905]; RBX1 [BioGRID, DIP, HINT; PMID 11675391, 16322693, 24129577, 27405755, 34562363, 24316736, 10713156, 10748083, 11463388, 11927591, 12435635, 12565873, 12813041, 12840033, 14532120, 14578910, 14739463, 15327770, 15531760, 15980415, 16009132, 16123592, 16338364, 16825193, 16861890, 17698585, 17965458, 18239684, 18723677, 18805092, 18851830, 19112177, 19581926, 19933270, 19956254, 20081843, 20160477, 20353940, 20596027, 20638939, 20832730, 21070969, 21130766, 21220517, 21841822, 22017877, 22113614, 22334663, 22608923, 22669845, 22711876, 22959436, 23297342, 23478441, 23589337, 23770852, 23910095, 23972993, 24667174, 25149538, 25202122, 25515538, 26407237, 26649820, 26818844, 27001857, 27008177, 27203182, 27561354, 27565346, 27910872, 28049764, 28614300, 28805820, 30242702, 30926793, 31167929, 32086376, 32345600, 34195792]; SDCBP [HuRI, IntAct; PMID 25416956, 32296183]; SKP1 [Cui2007, Wang]; SKP2 [BioGRID, HINT, HPRD, SPIKE; PMID 17785450, 16774918, 20663873, 9430629, 16189514]; UBB [Cui2007, DIP, HINT, HPRD, Wang; PMID 18723677, 24316736, 16123592, 34705497]; UBC [BioGRID, DIP, HINT, Lit-BM-17; PMID 28537071, 18723677, 24316736, 20347421, 20353940, 22496338, 22959436, 23801757, 24912152, 30097011, 34642328, 17550899]

Intercellular roles and location: intracellular
NetPath pathways: Tumor necrosis factor (TNF) alpha